nitrite reduction (hemoglobin)

Organisms with evidence: Oryza sativa Japonica Group, Synechocystis sp. PCC 6803
Source: MetaCyc

Steps:
1. a ferrohemoglobin + nitrite + H+ => a ferrihemoglobin + nitric oxide + OH- (EC 1.7.2.-; RXN-16805)
   enzyme: nitrite reducase [Oryza sativa], encoded by HB1 (Os03g0233900)
   enzyme: nitrate reductase [Synechocystis sp. PCC 6803], encoded by glbN (slr2097)
2. 3 ferrohemoglobin + nitric oxide + 3 H+ => 3 ferrihemoglobin + hydroxylamine (EC 1.7.2.-; RXN-16818)
   no enzyme is linked to this step in the database
3. 2 ferrohemoglobin + hydroxylamine + 2 H+ => 2 ferrihemoglobin + ammonium + OH- (EC 1.7.2.-; RXN-16809)
   enzyme: hydroxylamine reductase [Oryza sativa], encoded by HB1 (Os03g0233900)
   enzyme: hydroxylamine reductase [Synechocystis sp. PCC 6803], encoded by glbN (slr2097)

Genes (2): HB1, glbN

Identifier: PWY-7683
Pathway class: Nitrogen Compound Metabolism
Expected taxonomic range: Cyanobacteriota; Viridiplantae
